beta-L-fructofuranose (cpd22791) in ModelSEED biochemistry

formula C6H12O6, charge 0, mass 180.0; SMILES OC[C@@H]1O[C@@](O)(CO)[C@H](O)[C@H]1O; InChIKey RFSUNEUAIZKAJO-AZGQCCRYSA-N

MetaCyc CPD-10730

Formed in:
- H2O [inside] + ATP [inside] + beta-L-fructofuranose [outside] => ADP [inside] + Phosphate [inside] + H+ [inside] + beta-L-fructofuranose [inside] (rxn18376, EC 3.6.3.17)
- beta-L-fructofuranose [outside] <=> beta-L-fructofuranose [inside] (rxn29397)
- H+ [outside] + beta-L-fructofuranose [outside] <=> H+ [inside] + beta-L-fructofuranose [inside] (rxn29570)